alg8 (ZFIN:ZDB-GENE-030131-5812)
Organism: Danio rerio
Type: Gene Ontology causal activity model

Annotated activities:
- alg8 has glucosyltransferase activity [sequence similarity: GO_REF:0000024]
- alg8 acts causally upstream of or within protein N-linked glycosylation [sequence similarity: GO_REF:0000024]
Other statements:
- alg8 (located in endoplasmic reticulum) [sequence similarity: GO_REF:0000024]